# Eif2ak1 (eukaryotic translation initiation factor 2 alpha kinase 1)

Organism: Mus musculus
Source: PhosphoSitePlus regulatory sites

Modified sites with a known effect (2):
- T485 phosphorylation: GKGTRTHtSRVGTCL | domain Pkinase | function: phosphorylation; enzymatic activity, induced | PMID 12767237
- T490 phosphorylation: THTSRVGtCLYASPE | domain Pkinase | function: phosphorylation | PMID 12767237

Protein type: EC 2.7.11.1; KINASE; Kinase, protein; Protein kinase, Other; Protein kinase, Ser/Thr (non-receptor); Translation
UniProt: Q9Z2R9
